Resveratrol (part 12 of 12)
Rattus norvegicus, Comparative Toxicogenomics Database, MeSH D000077185

- Resveratrol results in increased positive regulation of testosterone secretion, in Serum (PMID 26348076)
- Resveratrol results in decreased positive regulation of toll-like receptor 4 signaling pathway, in Hepatocytes (PMID 27064547)
- Resveratrol inhibits the reaction [Ammonia affects positive regulation of tumor necrosis factor production], in Astrocytes, Cell Line (PMID 23284918)
- Resveratrol inhibits the reaction [Doxorubicin affects positive regulation of tumor necrosis factor production], in Heart Ventricles (PMID 24939721)
- Resveratrol inhibits the reaction [Hydrogen Peroxide affects positive regulation of tumor necrosis factor production], in Astrocytes, Cell Line (PMID 23691207)
- Resveratrol inhibits the reaction [Streptozocin affects positive regulation of tumor necrosis factor production], in Aorta, Thoracic (PMID 24513509)
- Resveratrol inhibits the reaction [Streptozocin affects positive regulation of tumor necrosis factor production], in Carotid Arteries (PMID 24513509)
- Resveratrol inhibits the reaction [Smoke results in increased positive regulation of vasoconstriction], in Mesenteric Arteries (PMID 36183783)
- Resveratrol inhibits the reaction [Tobacco Smoke Pollution results in increased positive regulation of vasoconstriction], in Mesenteric Arteries (PMID 36183783)
- Resveratrol inhibits the reaction [[Cisplatin affects progesterone metabolic process] which results in decreased abundance of Progesterone], in Serum (PMID 33587916)
- Resveratrol affects prostaglandin metabolic process, in Serum (PMID 23428596)
- Resveratrol inhibits the reaction [Tetrachlorodibenzodioxin results in decreased prostatic bud formation], in Genitalia, Male (PMID 29935225)
- Chloroquine inhibits the reaction [Resveratrol inhibits the reaction [Glucose results in increased protein lipidation]], in Heart, Myoblasts, Cell Line (PMID 28713934)
- Resveratrol inhibits the reaction [Glucose results in increased protein lipidation], in Heart, Myoblasts, Cell Line (PMID 28713934)
- Resveratrol promotes the reaction [Benzo(a)pyrene results in increased protein lipidation], in Hippocampus (PMID 32619457)
- Resveratrol promotes the reaction [[Benzo(a)pyrene results in increased protein lipidation] which results in increased lipidation of MAP1LC3B protein], in Hippocampus (PMID 32619457)
- Resveratrol results in increased protein lipidation, in Hippocampus (PMID 32619457)
- [Resveratrol results in increased protein lipidation] which results in increased lipidation of MAP1LC3B protein, in Hippocampus (PMID 32619457)
- Resveratrol inhibits the reaction [Cisplatin results in increased protein oxidation], in Ovary (PMID 33587916)
- Resveratrol inhibits the reaction [Cisplatin results in increased protein oxidation], in Uterus (PMID 33587916)
- Resveratrol inhibits the reaction [[ferrous chloride co-treated with Ascorbic Acid] results in increased protein oxidation], in Brain, Subcellular Fractions (PMID 23238474)
- Resveratrol inhibits the reaction [Rotenone results in increased protein oxidation], in Corpus Striatum (PMID 27016191)
- Resveratrol promotes the reaction [Streptozocin results in increased protein phosphorylation], in Liver (PMID 24740756)
- Resveratrol results in increased protein phosphorylation, in Liver (PMID 24740756)
- [Quercetin co-treated with kaempferol co-treated with Resveratrol] results in decreased proton-transporting ATPase activity, rotational mechanism, in Brain, Mitochondria (PMID 10882397)
- [Resveratrol co-treated with Genistein] results in decreased proton-transporting ATPase activity, rotational mechanism, in Brain, Mitochondria (PMID 10882397)
- Resveratrol results in decreased proton-transporting ATPase activity, rotational mechanism, in Brain, Mitochondria (PMID 10882397)
- Resveratrol results in decreased proton-transporting ATPase activity, rotational mechanism, in Liver, Mitochondria (PMID 10882397)
- Resveratrol results in decreased proton-transporting ATPase activity, rotational mechanism, in Brain, Submitochondrial Particles (PMID 10882397)
- Resveratrol inhibits the reaction [Dietary Fats results in decreased P-type sodium:potassium-exchanging transporter activity], in Liver, Mitochondria (PMID 36989710)
- Resveratrol inhibits the reaction [Streptozocin affects pyruvate metabolic process] (PMID 25050809)
- 2-(4-morpholinyl)-8-phenyl-4H-1-benzopyran-4-one inhibits the reaction [Resveratrol inhibits the reaction [[Cadmium Chloride results in increased reactive oxygen species biosynthetic process] which results in increased abundance of Reactive Oxygen Species]], in Hippocampus, Neurons, Cells, Cultured (PMID 31433112)
- 2-(4-morpholinyl)-8-phenyl-4H-1-benzopyran-4-one inhibits the reaction [Resveratrol inhibits the reaction [Glucose results in increased reactive oxygen species biosynthetic process]], in PC12 Cells (PMID 25471227)
- 6-chloro-2,3,4,9-tetrahydro-1H-carbazole-1-carboxamide inhibits the reaction [Resveratrol inhibits the reaction [[Cadmium Chloride results in increased reactive oxygen species biosynthetic process] which results in increased abundance of Reactive Oxygen Species]], in Hippocampus, Neurons, Cells, Cultured (PMID 31433112)
- [Butyric Acid co-treated with Resveratrol] results in increased reactive oxygen species biosynthetic process, in Neuroglia, Cell Line, Tumor (PMID 25070040)
- dorsomorphin inhibits the reaction [Resveratrol inhibits the reaction [[Cadmium Chloride results in increased reactive oxygen species biosynthetic process] which results in increased abundance of Reactive Oxygen Species]], in Hippocampus, Neurons, Cells, Cultured (PMID 31433112)
- Resveratrol inhibits the reaction [[Cadmium Chloride results in increased reactive oxygen species biosynthetic process] which results in increased abundance of Reactive Oxygen Species], in Hippocampus (PMID 31433112)
- Resveratrol inhibits the reaction [[Cadmium Chloride results in increased reactive oxygen species biosynthetic process] which results in increased abundance of Reactive Oxygen Species], in Hippocampus, Neurons, Cells, Cultured (PMID 31433112)
- Resveratrol inhibits the reaction [Diethylhexyl Phthalate results in increased reactive oxygen species biosynthetic process], in Testis (PMID 26361869)
- Resveratrol inhibits the reaction [Glucose results in increased reactive oxygen species biosynthetic process], in Myocytes, Cardiac, Cells, Cultured (PMID 26054749)
- Resveratrol inhibits the reaction [Glucose results in increased reactive oxygen species biosynthetic process], in Muscle, Smooth, Vascular, Cells, Cultured (PMID 24971582)
- Resveratrol inhibits the reaction [Glucose results in increased reactive oxygen species biosynthetic process], in PC12 Cells (PMID 25471227)
- Resveratrol inhibits the reaction [manganese chloride results in increased reactive oxygen species biosynthetic process], in PC12 Cells (PMID 29222055)
- Resveratrol inhibits the reaction [Rotenone results in increased reactive oxygen species biosynthetic process], in PC12 Cells (PMID 26770656)
- Resveratrol inhibits the reaction [Streptozocin results in increased reactive oxygen species biosynthetic process], in Penis (PMID 26006044)
- [Sildenafil Citrate co-treated with Resveratrol] inhibits the reaction [Streptozocin results in increased reactive oxygen species biosynthetic process], in Penis (PMID 26006044)
- Resveratrol inhibits the reaction [Ammonia results in increased reactive oxygen species metabolic process], in Cerebellum, Neurons, Cells, Cultured (PMID 26003724)
- Resveratrol inhibits the reaction [[Benzo(a)pyrene affects reactive oxygen species metabolic process] which results in increased abundance of Reactive Oxygen Species], in Hippocampus, Mitochondria (PMID 32619457)
- Resveratrol inhibits the reaction [[Benzo(a)pyrene affects reactive oxygen species metabolic process] which results in increased abundance of Reactive Oxygen Species], in Hippocampus, Intracellular Space (PMID 32619457)
- Resveratrol inhibits the reaction [Monocrotophos results in increased reactive oxygen species metabolic process], in PC12 Cells (PMID 23833438)
- Resveratrol inhibits the reaction [[Oxygen deficiency co-treated with Glucose deficiency co-treated with Oxygen] results in increased reactive oxygen species metabolic process], in PC12 Cells (PMID 23421680)
- Resveratrol results in decreased reactive oxygen species metabolic process, in Brain, Microvessels, Endothelial Cells, Cells, Cultured (PMID 24322615)
- zinc protoporphyrin inhibits the reaction [Resveratrol inhibits the reaction [Ammonia results in increased reactive oxygen species metabolic process]], in Cerebellum, Neurons, Cells, Cultured (PMID 26003724)
- Resveratrol affects regulation of ATP metabolic process, in Intestines (PMID 25544172)
- Resveratrol affects regulation of ATP metabolic process, in Myocardium (PMID 26167810)
- [Resveratrol affects regulation of ATP metabolic process] which results in increased abundance of Adenosine Triphosphate, in Intestines (PMID 25544172)
- [Resveratrol affects regulation of ATP metabolic process] which results in increased abundance of Adenosine Triphosphate, in Myocardium (PMID 26167810)
- Resveratrol inhibits the reaction [Arsenic Trioxide affects regulation of calcium ion transport], in Heart (PMID 24327821)
- Resveratrol affects regulation of cAMP-dependent protein kinase activity, in Brain, Neurons, Cells, Cultured (PMID 24599349)
- Resveratrol affects regulation of cell size, in Pancreas, Cell Line, Tumor (PMID 28108221)
- Resveratrol promotes the reaction [SIRT1 protein affects regulation of cell size], in Pancreas, Cell Line, Tumor (PMID 28108221)
- Sirolimus inhibits the reaction [Resveratrol affects regulation of cell size], in Pancreas, Cell Line, Tumor (PMID 28108221)
- Sirolimus inhibits the reaction [Resveratrol promotes the reaction [SIRT1 protein affects regulation of cell size]], in Pancreas, Cell Line, Tumor (PMID 28108221)
- Resveratrol affects regulation of cellular respiration, in Adipose Tissue (PMID 23824959)
- Resveratrol affects regulation of cellular response to drug, in Microsomes, Liver (PMID 38401715)
- [Resveratrol affects regulation of cellular response to drug] which results in decreased metabolism of Ticagrelor, in Microsomes, Liver (PMID 38401715)
- [[Resveratrol affects regulation of cellular response to drug] which results in decreased metabolism of Ticagrelor] which results in decreased abundance of AR C124910XX, in Microsomes, Liver (PMID 38401715)
- Resveratrol inhibits the reaction [Fructose affects regulation of cytokine production involved in inflammatory response], in Blood (PMID 25108154)
- Resveratrol affects regulation of glucose metabolic process (PMID 24436987)
- Resveratrol affects regulation of glucose metabolic process, in Arteries (PMID 24513509)
- Resveratrol affects regulation of inflammatory response, in Astrocytes, Cell Line (PMID 23691207)
- Resveratrol inhibits the reaction [Dietary Fats results in decreased regulation of insulin secretion involved in cellular response to glucose stimulus], in Serum (PMID 25228148)
- Resveratrol affects regulation of intracellular signal transduction, in Embryonic Structures, Myocytes, Cardiac, Cell Line (PMID 23891692)
- Resveratrol inhibits the reaction [Dietary Fats affects regulation of lipid biosynthetic process], in Liver, Cell Line (PMID 24633463)
- Resveratrol metabolite inhibits the reaction [Dietary Fats affects regulation of lipid biosynthetic process], in Liver, Cell Line (PMID 24633463)
- Resveratrol affects regulation of lipid metabolic process (PMID 24436987)
- Resveratrol affects regulation of lipid metabolic process, in Arteries (PMID 24513509)
- Resveratrol affects regulation of lipid metabolic process, in Testis (PMID 24492640)
- Resveratrol results in decreased regulation of membrane permeability, in Myocytes, Cardiac, Cells, Cultured (PMID 23284668)
- [raspberry ketone co-treated with Resveratrol] inhibits the reaction [Carbon Tetrachloride affects regulation of mitochondrial membrane potential], in Liver, Mitochondria (PMID 37009719)
- Resveratrol affects the reaction [MIR141 mRNA affects the reaction [1-Methyl-4-phenylpyridinium affects regulation of mitochondrial membrane potential]], in PC12 Cells (PMID 33204711)
- Resveratrol inhibits the reaction [Benzo(a)pyrene affects regulation of mitochondrial membrane potential], in Hippocampus, Mitochondria (PMID 32619457)
- Resveratrol inhibits the reaction [Carbon Tetrachloride affects regulation of mitochondrial membrane potential], in Liver, Mitochondria (PMID 37009719)
- Resveratrol inhibits the reaction [Monocrotophos affects regulation of mitochondrial membrane potential], in PC12 Cells (PMID 23833438)
- Resveratrol inhibits the reaction [Streptozocin affects regulation of oxygen metabolic process] (PMID 25050809)
- Resveratrol affects regulation of phosphatidylinositol 3-kinase signaling, in Pituitary Gland, Cell Line, Tumor (PMID 24534837)
- Resveratrol affects regulation of phosphatidylinositol 3-kinase signaling, in Neurons (PMID 24602480)
- Resveratrol inhibits the reaction [Streptozocin affects regulation of protein kinase activity], in Muscles (PMID 23786522)
- Resveratrol affects regulation of protein kinase B signaling, in Muscles (PMID 23786522)
- Resveratrol affects regulation of protein kinase B signaling, in Pituitary Gland, Cell Line, Tumor (PMID 24534837)
- Resveratrol affects regulation of protein kinase B signaling, in Neurons (PMID 24602480)
- Resveratrol affects regulation of protein kinase C activity, in Mast Cells, Cell Line (PMID 23514766)
- Resveratrol inhibits the reaction [Arsenic Trioxide affects regulation of reactive oxygen species metabolic process], in Heart (PMID 24327821)
- Resveratrol affects regulation of response to oxidative stress (PMID 23612842)
- Resveratrol affects regulation of signal transduction, in Astrocytes, Cell Line (PMID 23691207)
- Resveratrol affects regulation of vascular permeability (PMID 24436987)
- Resveratrol affects regulation of vascular permeability, in Arteries (PMID 24513509)
- Resveratrol inhibits the reaction [Dietary Carbohydrates inhibits the reaction [Acetylcholine results in increased relaxation of vascular associated smooth muscle]], in Aorta, Thoracic (PMID 23872130)
- Resveratrol inhibits the reaction [Plant Preparations inhibits the reaction [Acetylcholine results in increased relaxation of vascular associated smooth muscle]], in Aorta, Thoracic (PMID 23872130)
- Resveratrol affects response to insulin (PMID 24436987)
- Resveratrol inhibits the reaction [Dietary Carbohydrates results in decreased response to insulin], in Aorta, Thoracic (PMID 23872130)
- Resveratrol inhibits the reaction [Fructose results in decreased response to insulin], in Peritoneal Cavity (PMID 22627169)
- Resveratrol inhibits the reaction [Plant Preparations results in decreased response to insulin], in Aorta, Thoracic (PMID 23872130)
- Resveratrol results in increased response to insulin, in Duodenum (PMID 25849131)
- [Resveratrol results in increased response to insulin] which results in decreased chemical synthesis of Glucose, in Liver (PMID 25849131)
- Resveratrol results in decreased response to lead ion, in Aorta, Blood (PMID 33978298)
- Resveratrol affects response to oxidative stress, in Bone and Bones (PMID 23848300)
- Resveratrol affects response to oxidative stress (PMID 22959054)
- Resveratrol affects the reaction [Streptozocin affects response to oxidative stress] (PMID 25050809)
- Resveratrol inhibits the reaction [Ammonia affects response to oxidative stress], in Astrocytes, Cell Line (PMID 23284918)
- Resveratrol inhibits the reaction [Ammonia affects response to oxidative stress], in Brain, Astrocytes, Cells, Cultured (PMID 23284918)
- Resveratrol inhibits the reaction [Arsenic Trioxide affects response to oxidative stress], in Heart (PMID 24327821)
- Resveratrol inhibits the reaction [Hydrogen Peroxide affects response to oxidative stress], in Astrocytes, Cell Line (PMID 23691207)
- Resveratrol inhibits the reaction [Streptozocin affects response to oxidative stress], in Muscles (PMID 23786522)
- Resveratrol inhibits the reaction [[Tobacco Smoke Pollution co-treated with Lipopolysaccharides] affects response to oxidative stress], in Heart (PMID 24289075)
- Resveratrol results in decreased response to oxidative stress (PMID 23371441)
- [Resveratrol results in increased expression of SIRT1 protein] which affects response to oxidative stress, in Penis (PMID 23792339)
- [16,16-Dimethylprostaglandin E2 results in decreased response to xenobiotic stimulus] which results in decreased susceptibility to Resveratrol, in Stomach (PMID 11567657)
- [dorsomorphin results in decreased response to xenobiotic stimulus] which results in decreased susceptibility to Resveratrol, in Trigeminal Nucleus, Spinal (PMID 27093858)
- [Fulvestrant results in decreased response to xenobiotic stimulus] which results in decreased susceptibility to Resveratrol, in Liver (PMID 18277952)
- Resveratrol inhibits the reaction [Valproic Acid results in decreased social behavior] (PMID 29510222)
- Resveratrol results in increased sodium ion homeostasis, in Blood (PMID 25895148)
- [Resveratrol results in increased sodium ion homeostasis] which results in increased abundance of Sodium, in Blood (PMID 25895148)
- Resveratrol inhibits the reaction [Fluoxetine results in decreased spermatogenesis], in Epididymis (PMID 26348076)
- Resveratrol results in increased spermatogenesis, in Epididymis (PMID 26348076)
- [Resveratrol co-treated with Fish Oils] inhibits the reaction [Dietary Fats results in increased superoxide anion generation], in Aorta (PMID 23551926)
- [Resveratrol co-treated with Fish Oils] inhibits the reaction [Dietary Fats results in increased superoxide anion generation], in Myocardium (PMID 23551926)
- Resveratrol inhibits the reaction [Carbon Tetrachloride affects superoxide anion generation], in Liver (PMID 23262250)
- Resveratrol inhibits the reaction [Dietary Fats results in increased superoxide anion generation], in Myocardium (PMID 23551926)
- Resveratrol inhibits the reaction [Dietary Fats results in increased superoxide anion generation], in Aorta (PMID 23551926)
- Resveratrol inhibits the reaction [Streptozocin results in increased superoxide anion generation], in Penis (PMID 26006044)
- [Sildenafil Citrate co-treated with Resveratrol] inhibits the reaction [Streptozocin results in increased superoxide anion generation], in Penis (PMID 26006044)
- [Fish Oils co-treated with Resveratrol] inhibits the reaction [Dietary Fats results in decreased superoxide dismutase activity], in Myocardium (PMID 23551926)
- [Fish Oils co-treated with Resveratrol] inhibits the reaction [Dietary Fats results in decreased superoxide dismutase activity], in Aorta (PMID 23551926)
- Resveratrol analog inhibits the reaction [bisphenol A results in decreased superoxide dismutase activity], in Liver (PMID 34067838)
- [Resveratrol co-treated with Lipopolysaccharides] results in increased superoxide dismutase activity, in Serum (PMID 26497626)
- Resveratrol inhibits the reaction [Arsenic Trioxide results in decreased superoxide dismutase activity], in Liver (PMID 23023136)
- Resveratrol inhibits the reaction [chromium hexavalent ion results in decreased superoxide dismutase activity], in Liver (PMID 35024197)
- Resveratrol inhibits the reaction [Cisplatin results in decreased superoxide dismutase activity], in Ovary (PMID 33587916)
- Resveratrol inhibits the reaction [Cisplatin results in decreased superoxide dismutase activity], in Uterus (PMID 33587916)
- Resveratrol inhibits the reaction [Dietary Fats results in decreased superoxide dismutase activity], in Myocardium (PMID 23551926)
- Resveratrol inhibits the reaction [Dietary Fats results in decreased superoxide dismutase activity], in Aorta (PMID 23551926)
- Resveratrol inhibits the reaction [Dietary Fats results in decreased superoxide dismutase activity], in Serum (PMID 25025298)
- Resveratrol inhibits the reaction [Fenitrothion results in increased superoxide dismutase activity], in Heart (PMID 34968465)
- Resveratrol inhibits the reaction [Glucose results in decreased superoxide dismutase activity], in Myocytes, Cardiac, Cells, Cultured (PMID 26054749)
- Resveratrol inhibits the reaction [Glucose results in decreased superoxide dismutase activity], in Muscle, Smooth, Vascular, Cells, Cultured (PMID 24971582)
- Resveratrol inhibits the reaction [Hydrogen Peroxide results in decreased superoxide dismutase activity], in Myocytes, Cardiac (PMID 22633977)
- Resveratrol inhibits the reaction [MIR136 promotes the reaction [Paraquat results in decreased superoxide dismutase activity]], in PC12 Cells (PMID 35236239)
- Resveratrol inhibits the reaction [[Oxygen deficiency co-treated with Glucose deficiency co-treated with Oxygen] results in decreased superoxide dismutase activity], in PC12 Cells (PMID 23421680)
- Resveratrol inhibits the reaction [[Streptozocin co-treated with Niacinamide] results in decreased superoxide dismutase activity], in Heart (PMID 23677724)
- Resveratrol inhibits the reaction [[Streptozocin co-treated with Niacinamide] results in decreased superoxide dismutase activity], in Retina (PMID 23406761)
- Resveratrol inhibits the reaction [[Streptozocin co-treated with Niacinamide] results in decreased superoxide dismutase activity], in Blood (PMID 23406761)
- Resveratrol inhibits the reaction [Streptozocin results in decreased superoxide dismutase activity], in Testis (PMID 26499206)
- Resveratrol inhibits the reaction [sulfoxaflor results in decreased superoxide dismutase activity], in Spleen (PMID 33733559)
- Resveratrol inhibits the reaction [sulfoxaflor results in decreased superoxide dismutase activity], in Thymus Gland (PMID 33733559)
- Resveratrol promotes the reaction [Ceruletide results in increased superoxide dismutase activity], in Pancreas (PMID 24234420)
- Resveratrol results in increased superoxide dismutase activity, in Erythrocytes (PMID 23709370)
- Resveratrol results in increased superoxide dismutase activity, in Blood (PMID 23406761)
- Resveratrol inhibits the reaction [Diethylhexyl Phthalate results in decreased testosterone biosynthetic process], in Testis (PMID 26361869)
- Resveratrol inhibits the reaction [Streptozocin results in decreased testosterone biosynthetic process], in Plasma (PMID 26006044)
- [Sildenafil Citrate co-treated with Resveratrol] inhibits the reaction [Streptozocin results in decreased testosterone biosynthetic process], in Plasma (PMID 26006044)
- Resveratrol inhibits the reaction [Dietary Fats results in increased triglyceride biosynthetic process], in Serum (PMID 25025298, 26055348)
- Resveratrol inhibits the reaction [Dietary Fats results in increased triglyceride biosynthetic process], in Liver (PMID 26055348)
- Resveratrol inhibits the reaction [Fructose results in increased triglyceride biosynthetic process], in Plasma (PMID 26488877)
- Resveratrol inhibits the reaction [High Fructose Corn Syrup results in increased triglyceride biosynthetic process], in Liver (PMID 25238689)
- Resveratrol inhibits the reaction [Dietary Carbohydrates affects triglyceride homeostasis], in Plasma (PMID 23872130)
- Resveratrol inhibits the reaction [Plant Preparations affects triglyceride homeostasis], in Plasma (PMID 23872130)
- [raspberry ketone co-treated with Resveratrol] inhibits the reaction [[Carbon Tetrachloride affects triglyceride metabolic process] which results in increased abundance of Triglycerides], in Plasma (PMID 37009719)
- Resveratrol inhibits the reaction [[[2-cyano-N-((ethylamino)carbonyl)-2-(methoxyimino)acetamide co-treated with mancozeb] affects triglyceride metabolic process] which results in increased abundance of Triglycerides], in Serum (PMID 37009748)
- Resveratrol inhibits the reaction [[bisphenol A affects triglyceride metabolic process] which results in increased abundance of Triglycerides], in Plasma (PMID 34067838)
- Resveratrol inhibits the reaction [[bisphenol A affects triglyceride metabolic process] which results in increased abundance of Triglycerides], in Serum (PMID 37570835)
- Resveratrol inhibits the reaction [[Carbon Tetrachloride affects triglyceride metabolic process] which results in increased abundance of Triglycerides], in Plasma (PMID 37009719)
- Resveratrol inhibits the reaction [[Fenitrothion affects triglyceride metabolic process] which results in increased abundance of Triglycerides], in Serum (PMID 34968465)
- Resveratrol inhibits the reaction [[Oxygen deficiency co-treated with Blood Glucose deficiency] affects trinitrotoluene metabolic process], in Serum (PMID 26464617)
- Resveratrol inhibits the reaction [[[Oxygen deficiency co-treated with Blood Glucose deficiency] affects trinitrotoluene metabolic process] which results in increased abundance of Trinitrotoluene], in Serum (PMID 26464617)
- Resveratrol inhibits the reaction [Fructose affects urate metabolic process], in Serum (PMID 22627169)
- Resveratrol inhibits the reaction [[Fructose affects urate metabolic process] which results in increased abundance of Uric Acid], in Serum (PMID 22627169)
- Resveratrol inhibits the reaction [Streptozocin results in decreased urate metabolic process], in Blood (PMID 22733486, 24413998)
- Resveratrol inhibits the reaction [[Streptozocin results in decreased urate metabolic process] which results in increased abundance of Urea], in Blood (PMID 24413998)
- Resveratrol inhibits the reaction [[Streptozocin results in decreased urate metabolic process] which results in increased abundance of Urea], in Serum (PMID 22733486)
- Resveratrol inhibits the reaction [Arsenic Trioxide results in increased vacuole organization], in Liver, Hepatocytes (PMID 23023136)
- dorsomorphin inhibits the reaction [Resveratrol promotes the reaction [Acetylcholine affects vasodilation]], in Adipose Tissue, Aorta, Thoracic (PMID 25108154)
- Niacinamide inhibits the reaction [Resveratrol promotes the reaction [Acetylcholine affects vasodilation]], in Adipose Tissue, Aorta, Thoracic (PMID 25108154)
- Resveratrol affects vasodilation, in Aorta, Thoracic (PMID 22982565)
- Resveratrol inhibits the reaction [6-chloro-2,3,4,9-tetrahydro-1H-carbazole-1-carboxamide inhibits the reaction [Acetylcholine affects vasodilation]], in Aorta (PMID 23422569)
- Resveratrol inhibits the reaction [Carbon Tetrachloride inhibits the reaction [Acetylcholine affects vasodilation]], in Liver (PMID 23262250)
- Resveratrol inhibits the reaction [Fructose inhibits the reaction [Acetylcholine affects vasodilation]], in Adipose Tissue, Aorta, Thoracic (PMID 25108154)
- Resveratrol inhibits the reaction [Niacinamide inhibits the reaction [Acetylcholine affects vasodilation]], in Aorta (PMID 23422569)
- Resveratrol inhibits the reaction [Palmitic Acid inhibits the reaction [Acetylcholine affects vasodilation]], in Adipose Tissue, Aorta, Thoracic (PMID 25108154)
- Resveratrol inhibits the reaction [sirtinol inhibits the reaction [Acetylcholine affects vasodilation]], in Aorta (PMID 23422569)
- Resveratrol promotes the reaction [Acetylcholine affects vasodilation], in Adipose Tissue, Aorta, Thoracic (PMID 25108154)
- Charybdotoxin inhibits the reaction [Resveratrol results in decreased vein smooth muscle contraction], in Portal Vein (PMID 23296904)
- iberiotoxin inhibits the reaction [Resveratrol results in decreased vein smooth muscle contraction], in Portal Vein (PMID 23296904)
- Resveratrol inhibits the reaction [Adenosine Triphosphate results in increased vein smooth muscle contraction], in Portal Vein (PMID 23296904)
- Resveratrol inhibits the reaction [Calcium Chloride results in increased vein smooth muscle contraction], in Portal Vein (PMID 23296904)
- Resveratrol inhibits the reaction [Norepinephrine results in increased vein smooth muscle contraction], in Portal Vein (PMID 23296904)
- Resveratrol inhibits the reaction [Potassium Chloride results in increased vein smooth muscle contraction], in Portal Vein (PMID 23296904)
- Resveratrol results in decreased vein smooth muscle contraction, in Portal Vein (PMID 23296904)
- Tetraethylammonium inhibits the reaction [Resveratrol results in decreased vein smooth muscle contraction], in Portal Vein (PMID 23296904)
- Resveratrol analog results in decreased xenobiotic metabolic process, in Hepatocytes, Cell Line, Tumor (PMID 27159630)
- [Resveratrol analog results in decreased xenobiotic metabolic process] which results in decreased alkylation of 3-cyano-7-ethoxycoumarin, in Hepatocytes, Cell Line, Tumor (PMID 27159630)
- Resveratrol results in decreased xenobiotic metabolic process, in Hepatocytes, Cell Line, Tumor (PMID 27159630)
- [Resveratrol results in decreased xenobiotic metabolic process] which results in decreased alkylation of 3-cyano-7-ethoxycoumarin, in Hepatocytes, Cell Line, Tumor (PMID 27159630)
